Devazepide
organism not stated, Comparative Toxicogenomics Database, MeSH D020109

Devazepide binds to protein:
- CCKAR (PMID 21728335)

Interactions in context:
- Devazepide binds to and results in decreased activity of CCKAR protein (PMID 7524350)
